Pathway figure: Zn and Zn transporters are indispensable for FcERI-mediated mast cell activation
Paper: Zinc homeostasis and signaling in health and diseases. Toshiyuki Fukada, et al. J Biol Inorg Chem. 2011 Oct;16(7):1123-1134. PMC3176402, F4
Candidate Homo sapiens genes, from OCR of the figure and alias matching: FYN, GAB2, RHOA
Candidate Mus musculus genes, from OCR of the figure and alias matching: Fyn, Gab2, Rhoa

Caption: Zn and Zn transporters are indispensable for FcεRI-mediated mast cell activation. Zn is required for multiple steps of FcεRI-induced mast cell activation, including degranulation and cytokine production. Cytosolic Zn regulates the FcεRI-induced granule translocation process, which is mediated by a Fyn/Grb2-associated binder 2 (Gab2)/Ras homologue gene family member A (RhoA)-mediated calcium-independent pathway. Zn and ZnT5 are also required for the translocation of PKC to the plasma membrane and the subsequent nuclear translocation of NF-κB, which leads to the production of cytokines such as interleukin-6 (IL-6) and tumor necrosis factor alpha (TNF-α). IKKβ I-kappa B kinase beta, IkBα I-kappa B alpha
